Curated chemical-gene interactions, Comparative Toxicogenomics Database (part 2 of 2)
Organism: Gallus gallus

- the compound inhibits the reaction [T-2 Toxin results in decreased expression of NQO1 mRNA] (PMID 37951346)
- the compound inhibits the reaction [T-2 Toxin results in decreased expression of NQO1 protein] (PMID 37951346)
- [bisphenol A co-treated with the compound deficiency] results in decreased expression of OPA1 mRNA (PMID 37683847)
- [bisphenol A co-treated with the compound deficiency] results in decreased expression of OPA1 protein (PMID 37683847)
- MitoTEMPO inhibits the reaction [[bisphenol A co-treated with the compound deficiency] results in decreased expression of OPA1 protein] (PMID 37683847)
- the compound inhibits the reaction [[Cadmium Chloride results in increased abundance of Cadmium] which results in increased expression of PARP1 mRNA] (PMID 37831247)
- the compound inhibits the reaction [[Cadmium Chloride results in increased abundance of Cadmium] which results in increased expression of PARP1 protein] (PMID 37831247)
- the compound inhibits the reaction [T-2 Toxin results in decreased expression of PIK3CA mRNA] (PMID 37951346)
- the compound inhibits the reaction [T-2 Toxin results in decreased expression of PIK3CA protein] (PMID 37951346)
- 3-methyladenine inhibits the reaction [[bisphenol A co-treated with the compound deficiency] results in increased expression of PINK1 mRNA] (PMID 37683847)
- 3-methyladenine inhibits the reaction [[bisphenol A co-treated with the compound deficiency] results in increased expression of PINK1 protein] (PMID 37683847)
- [bisphenol A co-treated with the compound deficiency] results in increased expression of PINK1 mRNA (PMID 37683847)
- [bisphenol A co-treated with the compound deficiency] results in increased expression of PINK1 protein (PMID 37683847)
- MitoTEMPO inhibits the reaction [[bisphenol A co-treated with the compound deficiency] results in increased expression of PINK1 mRNA] (PMID 37683847)
- MitoTEMPO inhibits the reaction [[bisphenol A co-treated with the compound deficiency] results in increased expression of PINK1 protein] (PMID 37683847)
- Sirolimus promotes the reaction [[bisphenol A co-treated with the compound deficiency] results in increased expression of PINK1 mRNA] (PMID 37683847)
- Sirolimus promotes the reaction [[bisphenol A co-treated with the compound deficiency] results in increased expression of PINK1 protein] (PMID 37683847)
- 3-methyladenine inhibits the reaction [[bisphenol A co-treated with the compound deficiency] results in increased expression of PRKN mRNA] (PMID 37683847)
- 3-methyladenine inhibits the reaction [[bisphenol A co-treated with the compound deficiency] results in increased expression of PRKN protein] (PMID 37683847)
- [bisphenol A co-treated with the compound deficiency] results in increased expression of PRKN mRNA (PMID 37683847)
- [bisphenol A co-treated with the compound deficiency] results in increased expression of PRKN protein (PMID 37683847)
- MitoTEMPO inhibits the reaction [[bisphenol A co-treated with the compound deficiency] results in increased expression of PRKN mRNA] (PMID 37683847)
- MitoTEMPO inhibits the reaction [[bisphenol A co-treated with the compound deficiency] results in increased expression of PRKN protein] (PMID 37683847)
- Sirolimus promotes the reaction [[bisphenol A co-treated with the compound deficiency] results in increased expression of PRKN mRNA] (PMID 37683847)
- Sirolimus promotes the reaction [[bisphenol A co-treated with the compound deficiency] results in increased expression of PRKN protein] (PMID 37683847)
- [the compound co-treated with lead acetate] results in increased expression of PRXL2A mRNA (PMID 28213321)
- [Cadmium Chloride co-treated with the compound] affects the expression of PTGS2 mRNA (PMID 25937150)
- the compound inhibits the reaction [lead acetate results in increased expression of PTGS2 mRNA] (PMID 28213321)
- the compound inhibits the reaction [T-2 Toxin results in increased expression of PTGS2 mRNA] (PMID 37951346)
- the compound inhibits the reaction [T-2 Toxin results in increased expression of PTGS2 protein] (PMID 37951346)
- the compound deficiency promotes the reaction [bisphenol A results in increased expression of PYCARD mRNA] (PMID 38626692)
- the compound deficiency promotes the reaction [bisphenol A results in increased expression of PYCARD protein] (PMID 38626692)
- the compound inhibits the reaction [[Cadmium Chloride results in increased abundance of Cadmium] which results in increased expression of RIPK1 mRNA] (PMID 37831247)
- the compound inhibits the reaction [[Cadmium Chloride results in increased abundance of Cadmium] which results in increased expression of RIPK1 protein] (PMID 37831247)
- the compound inhibits the reaction [[Cadmium Chloride results in increased abundance of Cadmium] which results in increased expression of RIPK3 mRNA] (PMID 37831247)
- the compound inhibits the reaction [[Cadmium Chloride results in increased abundance of Cadmium] which results in increased expression of RIPK3 protein] (PMID 37831247)
- [bisphenol A co-treated with the compound deficiency] results in decreased expression of SDHB protein (PMID 37683847)
- [the compound co-treated with lead acetate] results in increased expression of SELENOF mRNA (PMID 28213321)
- [the compound co-treated with lead acetate] results in increased expression of SELENOH mRNA (PMID 28213321)
- [the compound co-treated with lead acetate] results in increased expression of SELENOK mRNA (PMID 28213321)
- [the compound co-treated with lead acetate] results in increased expression of SELENOM mRNA (PMID 28213321)
- [the compound co-treated with lead acetate] results in increased expression of SELENOO mRNA (PMID 28213321)
- [the compound co-treated with lead acetate] results in increased expression of SELENOP1 mRNA (PMID 28213321)
- [the compound co-treated with lead acetate] results in increased expression of SELENOS mRNA (PMID 28213321)
- [the compound co-treated with lead acetate] results in increased expression of SEPHS2 mRNA (PMID 28213321)
- the compound inhibits the reaction [T-2 Toxin results in decreased expression of SLC7A11 mRNA] (PMID 37951346)
- the compound inhibits the reaction [T-2 Toxin results in decreased activity of SOD1 protein] (PMID 37951346)
- 3-methyladenine promotes the reaction [[bisphenol A co-treated with the compound deficiency] results in decreased expression of SQSTM1 protein] (PMID 37683847)
- [bisphenol A co-treated with the compound deficiency] results in decreased expression of SQSTM1 mRNA (PMID 37683847)
- [bisphenol A co-treated with the compound deficiency] results in decreased expression of SQSTM1 protein (PMID 37683847)
- MitoTEMPO inhibits the reaction [[bisphenol A co-treated with the compound deficiency] results in decreased expression of SQSTM1 mRNA] (PMID 37683847)
- MitoTEMPO inhibits the reaction [[bisphenol A co-treated with the compound deficiency] results in decreased expression of SQSTM1 protein] (PMID 37683847)
- the compound deficiency promotes the reaction [bisphenol A results in increased expression of and results in increased phosphorylation of STAT3 protein] (PMID 38626692)
- the compound deficiency promotes the reaction [bisphenol A results in increased expression of STAT3 mRNA] (PMID 38626692)
- the compound deficiency results in increased expression of and results in increased phosphorylation of STAT3 protein (PMID 38626692)
- the compound inhibits the reaction [T-2 Toxin results in increased expression of TFRC mRNA] (PMID 37951346)
- the compound inhibits the reaction [Aflatoxin B1 results in increased expression of TMBIM1 mRNA] (PMID 25261862)
- [Cadmium Chloride co-treated with the compound] affects the expression of TNF mRNA (PMID 25937150)
- the compound inhibits the reaction [[Cadmium Chloride results in increased abundance of Cadmium] which results in decreased expression of TNFRSF1A mRNA] (PMID 37831247)
- the compound inhibits the reaction [[Cadmium Chloride results in increased abundance of Cadmium] which results in increased expression of TNFRSF1A protein] (PMID 37831247)
- [the compound results in increased abundance of Selenium] inhibits the reaction [[Cadmium Chloride results in increased abundance of Cadmium] which results in increased expression of TP53 mRNA] (PMID 36435000)
- [the compound results in increased abundance of Selenium] which results in decreased expression of TP53 mRNA (PMID 36435000)
- [the compound co-treated with lead acetate] results in increased expression of TXNRD1 mRNA (PMID 28213321)
- [the compound co-treated with lead acetate] results in increased expression of TXNRD2 mRNA (PMID 28213321)
- the compound promotes the reaction [T-2 Toxin results in increased expression of TXNRD2 mRNA] (PMID 37951346)
- [the compound co-treated with lead acetate] results in increased expression of TXNRD3 mRNA (PMID 28213321)
- the compound promotes the reaction [T-2 Toxin results in increased expression of TXNRD3 mRNA] (PMID 37951346)
- [bisphenol A co-treated with the compound deficiency] results in increased expression of UQCRC2 protein (PMID 37683847)

Effects on cell and tissue processes:
- [the compound results in increased abundance of Selenium] which affects amino acid metabolic process, in Ovum (PMID 36435000)
- [[the compound results in increased abundance of Selenium] which affects amino acid metabolic process] which results in increased abundance of Alanine, in Ovum (PMID 36435000)
- [[the compound results in increased abundance of Selenium] which affects amino acid metabolic process] which results in increased abundance of Arginine, in Ovum (PMID 36435000)
- [[the compound results in increased abundance of Selenium] which affects amino acid metabolic process] which results in increased abundance of Aspartic Acid, in Ovum (PMID 36435000)
- [[the compound results in increased abundance of Selenium] which affects amino acid metabolic process] which results in increased abundance of Glutamic Acid, in Ovum (PMID 36435000)
- [[the compound results in increased abundance of Selenium] which affects amino acid metabolic process] which results in increased abundance of Isoleucine, in Ovum (PMID 36435000)
- [[the compound results in increased abundance of Selenium] which affects amino acid metabolic process] which results in increased abundance of Leucine, in Ovum (PMID 36435000)
- [[the compound results in increased abundance of Selenium] which affects amino acid metabolic process] which results in increased abundance of Lysine, in Ovum (PMID 36435000)
- [[the compound results in increased abundance of Selenium] which affects amino acid metabolic process] which results in increased abundance of Methionine, in Ovum (PMID 36435000)
- [[the compound results in increased abundance of Selenium] which affects amino acid metabolic process] which results in increased abundance of Phenylalanine, in Ovum (PMID 36435000)
- [bisphenol A co-treated with the compound deficiency] results in decreased antioxidant activity, in Brain, Neurons, Cells, Cultured (PMID 37683847)
- MitoTEMPO inhibits the reaction [[bisphenol A co-treated with the compound deficiency] results in decreased antioxidant activity], in Brain, Neurons, Cells, Cultured (PMID 37683847)
- the compound inhibits the reaction [T-2 Toxin results in decreased antioxidant activity], in Cell Line (PMID 37951346)
- the compound inhibits the reaction [Aflatoxin B1 results in increased apoptotic process], in Bursa of Fabricius, Cells (PMID 25261862)
- the compound inhibits the reaction [Cadmium Chloride results in increased apoptotic process] (PMID 24839000)
- [the compound results in increased abundance of Selenium] inhibits the reaction [[Cadmium Chloride results in increased abundance of Cadmium] which affects eggshell formation] (PMID 36435000)
- [the compound results in increased abundance of Selenium] inhibits the reaction [[Cadmium Chloride results in increased abundance of Cadmium] which affects feeding behavior] (PMID 36435000)
- [the compound results in increased abundance of Selenium] affects the reaction [[Cadmium Chloride results in increased abundance of Cadmium] which results in decreased glutathione peroxidase activity], in Serum (PMID 36435000)
- [the compound results in increased abundance of Selenium] inhibits the reaction [[Cadmium Chloride results in increased abundance of Cadmium] which results in decreased glutathione peroxidase activity], in Ovum (PMID 36435000)
- [the compound results in increased abundance of Selenium] which results in increased glutathione peroxidase activity, in Ovum (PMID 36435000)
- [the compound results in increased abundance of Selenium] inhibits the reaction [[[Cadmium Chloride results in increased abundance of Cadmium] which results in increased hydrogen peroxide metabolic process] which results in increased abundance of Hydrogen Peroxide], in Serum (PMID 36435000)
- the compound inhibits the reaction [[Cadmium Chloride results in increased abundance of Cadmium] which results in increased lipid oxidation], in Testis, Leydig Cells, Cells, Cultured (PMID 37831247)
- [the compound results in increased abundance of Selenium] affects the reaction [[[Cadmium Chloride results in increased abundance of Cadmium] which results in increased lipid oxidation] which results in increased abundance of Malondialdehyde], in Ovum (PMID 36435000)
- [the compound results in increased abundance of Selenium] which results in increased lipid oxidation, in Ovum (PMID 36435000)
- [[the compound results in increased abundance of Selenium] which results in increased lipid oxidation] which results in decreased abundance of Malondialdehyde, in Ovum (PMID 36435000)
- [bisphenol A co-treated with the compound deficiency] results in increased negative regulation of ATP biosynthetic process, in Brain, Neurons, Cells, Cultured (PMID 37683847)
- MitoTEMPO inhibits the reaction [[bisphenol A co-treated with the compound deficiency] results in increased negative regulation of ATP biosynthetic process], in Brain, Neurons, Cells, Cultured (PMID 37683847)
- [bisphenol A co-treated with the compound deficiency] results in increased negative regulation of catalase activity, in Brain, Neurons, Cells, Cultured (PMID 37683847)
- MitoTEMPO inhibits the reaction [[bisphenol A co-treated with the compound deficiency] results in increased negative regulation of catalase activity], in Brain, Neurons, Cells, Cultured (PMID 37683847)
- the compound inhibits the reaction [[Cadmium Chloride results in increased abundance of Cadmium] which results in increased negative regulation of glutathione biosynthetic process], in Testis, Leydig Cells, Cells, Cultured (PMID 37831247)
- [bisphenol A co-treated with the compound deficiency] results in increased negative regulation of glutathione peroxidase activity, in Brain, Neurons, Cells, Cultured (PMID 37683847)
- MitoTEMPO inhibits the reaction [[bisphenol A co-treated with the compound deficiency] results in increased negative regulation of glutathione peroxidase activity], in Brain, Neurons, Cells, Cultured (PMID 37683847)
- the compound inhibits the reaction [[Cadmium Chloride results in increased abundance of Cadmium] which results in increased negative regulation of glutathione peroxidase activity], in Testis, Leydig Cells, Cells, Cultured (PMID 37831247)
- [bisphenol A co-treated with the compound deficiency] results in increased negative regulation of mitochondrial membrane potential, in Brain, Neurons, Cells, Cultured (PMID 37683847)
- MitoTEMPO inhibits the reaction [[bisphenol A co-treated with the compound deficiency] results in increased negative regulation of mitochondrial membrane potential], in Brain, Neurons, Cells, Cultured (PMID 37683847)
- [bisphenol A co-treated with the compound deficiency] results in increased negative regulation of superoxide dismutase activity, in Brain, Neurons, Cells, Cultured (PMID 37683847)
- MitoTEMPO inhibits the reaction [[bisphenol A co-treated with the compound deficiency] results in increased negative regulation of superoxide dismutase activity], in Brain, Neurons, Cells, Cultured (PMID 37683847)
- the compound inhibits the reaction [[Cadmium Chloride results in increased abundance of Cadmium] which results in increased negative regulation of superoxide dismutase activity], in Testis, Leydig Cells, Cells, Cultured (PMID 37831247)
- [Cadmium Chloride co-treated with the compound] affects nitric oxide biosynthetic process, in Spleen, Lymphocytes (PMID 25937150)
- the compound inhibits the reaction [Cadmium Chloride results in increased nitric oxide biosynthetic process] (PMID 24839000)
- [the compound results in increased abundance of Selenium] inhibits the reaction [[Cadmium Chloride results in increased abundance of Cadmium] which results in decreased parturition], in Ovum (PMID 36435000)
- 3-methyladenine promotes the reaction [[bisphenol A co-treated with the compound deficiency] results in increased positive regulation of apoptotic process], in Brain, Neurons, Cells, Cultured (PMID 37683847)
- [bisphenol A co-treated with the compound deficiency] results in increased positive regulation of apoptotic process, in Brain, Neurons, Cells, Cultured (PMID 37683847)
- MitoTEMPO inhibits the reaction [[bisphenol A co-treated with the compound deficiency] results in increased positive regulation of apoptotic process], in Brain, Neurons, Cells, Cultured (PMID 37683847)
- Sirolimus inhibits the reaction [[bisphenol A co-treated with the compound deficiency] results in increased positive regulation of apoptotic process], in Brain, Neurons, Cells, Cultured (PMID 37683847)
- the compound inhibits the reaction [[T-2 Toxin results in increased positive regulation of ferroptosis] which results in increased abundance of Iron], in Cell Line (PMID 37951346)
- the compound inhibits the reaction [[T-2 Toxin results in increased positive regulation of hydrogen peroxide biosynthetic process] which results in increased abundance of Hydrogen Peroxide], in Cell Line (PMID 37951346)
- [bisphenol A co-treated with the compound deficiency] results in increased positive regulation of lipid catabolic process, in Brain, Neurons, Cells, Cultured (PMID 37683847)
- MitoTEMPO inhibits the reaction [[bisphenol A co-treated with the compound deficiency] results in increased positive regulation of lipid catabolic process], in Brain, Neurons, Cells, Cultured (PMID 37683847)
- [bisphenol A co-treated with the compound deficiency] results in increased positive regulation of mitophagy, in Brain, Neurons, Cells, Cultured (PMID 37683847)
- the compound deficiency promotes the reaction [bisphenol A results in increased positive regulation of nitric oxide biosynthetic process], in Stomach (PMID 38626692)
- the compound inhibits the reaction [[Cadmium Chloride results in increased abundance of Cadmium] which results in increased positive regulation of programmed necrotic cell death], in Testis, Leydig Cells, Cells, Cultured (PMID 37831247)
- the compound deficiency results in increased positive regulation of pyroptosis, in Stomach, Muscle, Smooth (PMID 38626692)
- [bisphenol A co-treated with the compound deficiency] results in increased positive regulation of reactive oxygen species biosynthetic process, in Brain, Neurons, Cells, Cultured (PMID 37683847)
- the compound inhibits the reaction [[Cadmium Chloride results in increased abundance of Cadmium] which results in increased positive regulation of reactive oxygen species biosynthetic process], in Testis, Leydig Cells, Cells, Cultured (PMID 37831247)
- the compound inhibits the reaction [T-2 Toxin results in increased positive regulation of reactive oxygen species biosynthetic process], in Cell Line (PMID 37951346)
- the compound inhibits the reaction [[T-2 Toxin results in increased positive regulation of reactive oxygen species biosynthetic process] which results in increased abundance of Malondialdehyde], in Cell Line (PMID 37951346)
- the compound inhibits the reaction [[Cadmium Chloride results in increased abundance of Cadmium] which results in increased positive regulation of response to endoplasmic reticulum stress], in Testis, Leydig Cells, Cells, Cultured (PMID 37831247)

Compound: Sodium Selenite (MeSH D018038)
